Pathway figure: Characterization of Bifidobacterium asteroides Isolates
Paper: Characterization of Bifidobacterium asteroides Isolates. Alessandra Pino, et al. Microorganisms. 2022 Mar;10(3):655. PMC8950671, F1

Caption: Metabolic pathway responsible for vancomycin biosynthesis. Analysis performed by Patric 3.6.9.
